Automatic matches of the figure's words to Homo sapiens gene names (unchecked): NOX4, SMAD3, SMAD2, SMAD4, NLRP3

Caption: The anti-fibrosis mechanisms of CO. Low doses of both exogenous and endogenous CO can modulate the TGF-β, NF-κB, HIF-1α signaling pathways by down-regulating the expression of genes related to fibrosis and inflammation. Furthermore, CO is capable of inhibiting TGF-β signaling through the stimulation of autophagic processes. Concurrently, CO also inhibits fibroblast proliferation, thereby contributing to the reversal of fibrogenesis
Paper: Elucidating the Molecular Pathways and Therapeutic Interventions of Gaseous Mediators in the Context of Fibrosis. Aohan Li, et al. Antioxidants (Basel). 2024 May;13(5). PMC11117599, F2
Pathway figure: Anti-fibrosis mechanisms of CO
